One subsystem of iWFL_1372, a genome-scale metabolic model of Escherichia coli W: 326 reactions and 242 genes (part 2 of 3).

- ATP [cytosol] + Glycerophosphoserine [periplasm] + H2O [cytosol] => ADP [cytosol] + Glycerophosphoserine [cytosol] + H+ [cytosol] + Phosphate [cytosol]. Sn-glycerol-3-phosphoserine transport via ABC system (periplasm), encoded by ugpA [ECW_m3711] and ugpB [ECW_m3712] and ugpC [ECW_m3709] and ugpE [ECW_m3710]. MetaNetX MNXR99892.
- D-Glucose 6-phosphate [periplasm] + 2 Phosphate [cytosol] => D-Glucose 6-phosphate [cytosol] + 2 Phosphate [periplasm]. Glucose-6-phosphate transport via phosphate antiport (periplasm), encoded by uhpT [ECW_m3964]. MetaNetX MNXR99913.
- L-Galactonate [periplasm] + H+ [periplasm] => L-Galactonate [cytosol] + H+ [cytosol]. L-galactonate transport via proton symport (periplasm), encoded by yjjL [ECW_m4716]. Rhea 28823, 28824; MetaNetX MNXR99958.
- D-Galactonate [periplasm] + H+ [periplasm] => D-Galactonate [cytosol] + H+ [cytosol]. D-galactonate transport via proton symport (periplasm), encoded by dgoT [ECW_m3990]. Rhea 29836, 29838; MetaNetX MNXR99960.
- D-Gluconate [periplasm] + H+ [periplasm] <=> D-Gluconate [cytosol] + H+ [cytosol]. D-gluconate transport via proton symport, reversible (periplasm), encoded by gntP [ECW_m4678] or gntU [ECW_m3695] or gntT [ECW_m3673] or idnT [ECW_m4625]. Rhea 28834, 28831; MetaNetX MNXR100209.
- D-Galactarate [periplasm] + H+ [periplasm] <=> D-Galactarate [cytosol] + H+ [cytosol]. D-galactarte transport via proton symport, reversible (periplasm), encoded by gudP [ECW_m2998] or garP [ECW_m3395]. MetaNetX MNXR99962.
- D-Glucarate [periplasm] + H+ [periplasm] <=> D-Glucarate [cytosol] + H+ [cytosol]. D-glucarate transport via proton symport, reversible (periplasm), encoded by garP [ECW_m3395] or gudP [ECW_m2998]. MetaNetX MNXR100221.
- Galactitol [periplasm] + Phosphoenolpyruvate [cytosol] => Galactitol 1-phosphate [cytosol] + Pyruvate [cytosol]. Galactitol transport via PEP:Pyr PTS (periplasm), encoded by gatA [ECW_m2295] and gatB [ECW_m2294] and gatC [ECW_m2293] and ptsH [ECW_m2644] and ptsI [ECW_m2645]. MetaNetX MNXR100018.
- D-Galacturonate [periplasm] + H+ [periplasm] <=> D-Galacturonate [cytosol] + H+ [cytosol]. D-galacturonate transport via proton symport, reversible (periplasm), encoded by exuT [ECW_m3360]. MetaNetX MNXR100020.
- ATP [cytosol] + D-Galactose [periplasm] + H2O [cytosol] => ADP [cytosol] + D-Galactose [cytosol] + H+ [cytosol] + Phosphate [cytosol]. D-galactose transport via ABC system (periplasm) (EC 3.6.3.17), encoded by (mglA [ECW_m2350] and mglB [ECW_m2351] and mglC [ECW_m2349]) or (yjfF [ECW_m4592] and ytfQ [ECW_m4589] and ytfR [ECW_m4590] and ytfT [ECW_m4591]). MetaNetX MNXR100023.
- D-Galactose [periplasm] + H+ [periplasm] => D-Galactose [cytosol] + H+ [cytosol]. D-galactose transport in via proton symport (periplasm), encoded by galP [ECW_m3201]. Rhea 29019, 29022; MetaNetX MNXR100026.
- D-Glucuronate [periplasm] + H+ [periplasm] <=> D-Glucuronate [cytosol] + H+ [cytosol]. D-glucuronate transport via proton symport, reversible (periplasm), encoded by kdgT [ECW_m4218] or exuT [ECW_m3360]. Rhea 28956, 28958; MetaNetX MNXR100234.
- Deoxyinosine [periplasm] + H+ [periplasm] => Deoxyinosine [cytosol] + H+ [cytosol]. Deoxyinosine transport in via proton symport (periplasm), encoded by nupG [ECW_m3222]. Rhea 29971, 29972; MetaNetX MNXR97465.
- D-Glucosamine 6-phosphate [periplasm] + 2 Phosphate [cytosol] => D-Glucosamine 6-phosphate [cytosol] + 2 Phosphate [periplasm]. D-Glucosamine 6-phosphate transport via phosphate antiport (periplasm), encoded by uhpT [ECW_m3964]. MetaNetX MNXR100032.
- ATP [cytosol] + D-Glucose [periplasm] + H2O [cytosol] => ADP [cytosol] + D-Glucose [cytosol] + H+ [cytosol] + Phosphate [cytosol]. D-glucose transport via ABC system (periplasm) (EC 3.6.3.17), encoded by mglA [ECW_m2350] and mglB [ECW_m2351] and mglC [ECW_m2349]. MetaNetX MNXR100236.
- D-Glucose [periplasm] + Phosphoenolpyruvate [cytosol] => D-Glucose 6-phosphate [cytosol] + Pyruvate [cytosol]. D-glucose transport via PEP:Pyr PTS (periplasm), encoded by (crr [ECW_m2646] and malX [ECW_m1787] and ptsH [ECW_m2644] and ptsI [ECW_m2645]) or (crr [ECW_m2646] and ptsG [ECW_m1209] and ptsH [ECW_m2644] and ptsI [ECW_m2645]) or (manX [ECW_m1987] and manY [ECW_m1988] and manZ [ECW_m1989] and ptsH [ECW_m2644] and ptsI [ECW_m2645]). MetaNetX MNXR100237.
- D-Glucose [periplasm] + H+ [periplasm] => D-Glucose [cytosol] + H+ [cytosol]. D-glucose transport in via proton symport (periplasm), encoded by galP [ECW_m3201]. MetaNetX MNXR100238.
- D-Glucosamine [periplasm] + Phosphoenolpyruvate [cytosol] => D-Glucosamine 6-phosphate [cytosol] + Pyruvate [cytosol]. D-glucosamine transport via PEP:Pyr PTS (periplasm), encoded by manX [ECW_m1987] and manY [ECW_m1988] and manZ [ECW_m1989] and ptsH [ECW_m2644] and ptsI [ECW_m2645]. MetaNetX MNXR100034.
- L-Glutamate [periplasm] + H+ [periplasm] <=> L-Glutamate [cytosol] + H+ [cytosol]. L-glutamate transport via proton symport, reversible (periplasm), encoded by gltP [ECW_m4443]. MetaNetX MNXR100300.
- 4-Aminobutanoate [cytosol] + L-Glutamate [periplasm] <=> 4-Aminobutanoate [periplasm] + L-Glutamate [cytosol]. 4-aminobutyrate/glutamate antiport (periplasm), encoded by gadC [ECW_m1620]. Rhea 28919, 28920; MetaNetX MNXR100276.
- 4-Aminobutanoate [periplasm] + H+ [periplasm] => 4-Aminobutanoate [cytosol] + H+ [cytosol]. 4-aminobutyrate transport in via proton symport (periplasm), encoded by gabP [ECW_m2860]. Rhea 28916, 28917; MetaNetX MNXR94994.
- L-Glutamate [periplasm] + Sodium [periplasm] => L-Glutamate [cytosol] + Sodium [cytosol]. Na+/glutamate symport (periplasm), encoded by gltS [ECW_m3930]. Rhea 29034, 29033; MetaNetX MNXR100285.
- D-Glyceraldehyde [periplasm] <=> D-Glyceraldehyde [cytosol]. Glyceraldehyde facilitated diffusion (periplasm), encoded by glpF [ECW_m4279]. MetaNetX MNXR100311.
- ATP [cytosol] + L-Glutamine [periplasm] + H2O [cytosol] => ADP [cytosol] + L-Glutamine [cytosol] + H+ [cytosol] + Phosphate [cytosol]. L-glutamine transport via ABC system (periplasm) (EC 3.6.3.21), encoded by glnH [ECW_m0867] and glnP [ECW_m0866] and glnQ [ECW_m0865]. Rhea 29895, 29897; MetaNetX MNXR100258.
- ATP [cytosol] + Glycine betaine [periplasm] + H2O [cytosol] => ADP [cytosol] + Glycine betaine [cytosol] + H+ [cytosol] + Phosphate [cytosol]. Glycine betaine transport via ABC system (periplasm), encoded by yehW [ECW_m2330] and yehX [ECW_m2331] and yehY [ECW_m2332] and osmF [ECW_m2333]. Rhea 32784, 32785; MetaNetX MNXR100314.
- Glycine betaine [periplasm] + H+ [periplasm] => Glycine betaine [cytosol] + H+ [cytosol]. Glycine betaine transport via proton symport (periplasm), encoded by yeaV [ECW_m1970] or proP [ECW_m4471]. MetaNetX MNXR100315.
- ATP [cytosol] + Glycerol 2-phosphate [periplasm] + H2O [cytosol] => ADP [cytosol] + Glycerol 2-phosphate [cytosol] + H+ [cytosol] + Phosphate [cytosol]. Sn-Glycerol 2-phosphate transport via ABC system (periplasm), encoded by ugpA [ECW_m3711] and ugpB [ECW_m3712] and ugpC [ECW_m3709] and ugpE [ECW_m3710]. Rhea 34761, 34759; MetaNetX MNXR100318.
- ATP [cytosol] + Glycerol 3-phosphate [periplasm] + H2O [cytosol] => ADP [cytosol] + Glycerol 3-phosphate [cytosol] + H+ [cytosol] + Phosphate [cytosol]. Sn-Glycerol 3-phosphate transport via ABC system (periplasm) (EC 3.6.3.20), encoded by ugpA [ECW_m3711] and ugpB [ECW_m3712] and ugpC [ECW_m3709] and ugpE [ECW_m3710]. Rhea 21669, 21670; MetaNetX MNXR100320.
- Glycerol 3-phosphate [periplasm] + Phosphate [cytosol] => Glycerol 3-phosphate [cytosol] + Phosphate [periplasm]. Glycerol-3-phosphate : phosphate antiporter (periplasm), encoded by glpT [ECW_m2434]. Rhea 29016, 29015; MetaNetX MNXR100321.
- (R)-Glycerate [periplasm] + H+ [periplasm] <=> (R)-Glycerate [cytosol] + H+ [cytosol]. D-glycerate transport via proton symport, reversible (periplasm), encoded by gudP [ECW_m2998] or garP [ECW_m3395]. MetaNetX MNXR100322.
- ATP [cytosol] + L-Glutamate [periplasm] + H2O [cytosol] => ADP [cytosol] + L-Glutamate [cytosol] + H+ [cytosol] + Phosphate [cytosol]. L-glutamate transport via ABC system (periplasm) (EC 3.6.3.21), encoded by gltI [ECW_m0710] and gltJ [ECW_m0708] and gltK [ECW_m0707] and gltL [ECW_m0706]. Rhea 29038, 29035; MetaNetX MNXR100299.
- Glycolate [periplasm] + H+ [periplasm] <=> Glycolate [cytosol] + H+ [cytosol]. Glycolate transport via proton symport, reversible (periplasm), encoded by lldP [ECW_m3882] or entD [ECW_m0637]. Rhea 29414, 29413; MetaNetX MNXR100334.
- Glycolate [periplasm] + Sodium [periplasm] => Glycolate [cytosol] + Sodium [cytosol]. Glycolate transport via sodium symport (periplasm), encoded by actP [ECW_m4433]. MetaNetX MNXR100335.
- Guanosine [periplasm] + H+ [periplasm] => Guanosine [cytosol] + H+ [cytosol]. Guanosine transport in via proton symport (periplasm), encoded by nupG [ECW_m3222]. MetaNetX MNXR100434.
- Glycerol [cytosol] <=> Glycerol [periplasm]. Glycerol transport via channel (periplasm), encoded by glpF [ECW_m4279] (can also be spontaneous). Rhea 29676, 29678; MetaNetX MNXR100343.
- Glycine [periplasm] + H+ [periplasm] => Glycine [cytosol] + H+ [cytosol]. Glycine transport in via proton symport (periplasm), encoded by cycA [ECW_m4572] or yeaV [ECW_m1970]. Rhea 28901, 28902; MetaNetX MNXR100368.
- Glycine [periplasm] + H+ [periplasm] <=> Glycine [cytosol] + H+ [cytosol]. Glycine transport in via proton symport (periplasm), no gene assigned. Rhea 28901, 28902; MetaNetX MNXR100368.
- Glycine [periplasm] + Sodium [periplasm] => Glycine [cytosol] + Sodium [cytosol]. Glycine transport in via sodium symport (periplasm), encoded by yaaJ [ECW_m0008]. MetaNetX MNXR100351.
- Guanine [periplasm] + H+ [periplasm] => Guanine [cytosol] + H+ [cytosol]. Guanine transport in via proton symport (periplasm), encoded by xanP [ECW_m3931]. MetaNetX MNXR100466.
- Guanine [periplasm] <=> Guanine [cytosol]. Guanine transport via diffusion (periplasm), no gene assigned. MetaNetX MNXR100465.
- Dimethyl sulfoxide [periplasm] <=> Dimethyl sulfoxide [cytosol]. Dimethyl sulfoxide transport via diffusion (periplasm), spontaneous (no gene). Rhea 29700, 29701; MetaNetX MNXR97533.
- H2O [periplasm] <=> H2O [cytosol]. H2O transport via diffusion (periplasm), encoded by aqpZ [ECW_m0984] (can also be spontaneous). Rhea 29668, 29669; MetaNetX MNXR98641.
- Hydrogen sulfide [cytosol] => Hydrogen sulfide [periplasm]. H2s transport (periplasm), spontaneous (no gene). MetaNetX MNXR100494.
- Hydrogen [periplasm] <=> Hydrogen [cytosol]. Hydrogen transport diffusion (periplasm), spontaneous (no gene). MetaNetX MNXR100495.
- 3-hydroxycinnamic acid [periplasm] + H+ [periplasm] <=> 3-hydroxycinnamic acid [cytosol] + H+ [cytosol]. 3-hydroxycinnamic acid transport via proton symport, reversible (periplasm), encoded by mhpT [ECW_m0431]. MetaNetX MNXR100570.
- ATP [cytosol] + H2O [cytosol] + L-Histidine [periplasm] => ADP [cytosol] + H+ [cytosol] + L-Histidine [cytosol] + Phosphate [cytosol]. L-histidine transport via ABC system (periplasm) (EC 3.6.3.21), encoded by hisJ [ECW_m2498] and hisM [ECW_m2496] and hisP [ECW_m2495] and hisQ [ECW_m2497]. Rhea 29893, 29894; MetaNetX MNXR100644.
- H+ [periplasm] + L-Histidine [periplasm] <=> H+ [cytosol] + L-Histidine [cytosol]. L-histidine reversible transport via proton symport (periplasm), encoded by aroP [ECW_m0109]. Rhea 37049, 37050; MetaNetX MNXR100645.
- H+ [periplasm] + L-Idonate [periplasm] <=> H+ [cytosol] + L-Idonate [cytosol]. L-idonate transport via proton symport, reversible (periplasm) (EC 3.6.3), encoded by idnT [ECW_m4625]. Rhea 29572, 29573; MetaNetX MNXR100803.
- H+ [periplasm] + L-Homoserine [cytosol] => H+ [cytosol] + L-Homoserine [periplasm]. L-homoserineserine efflux via proton symport, encoded by rhtA [ECW_m0869] or rhtB [ECW_m4126]. Rhea 29004, 29003; MetaNetX MNXR100676.
- ATP [cytosol] + H2O [cytosol] + L-Isoleucine [periplasm] => ADP [cytosol] + H+ [cytosol] + L-Isoleucine [cytosol] + Phosphate [cytosol]. L-isoleucine transport via ABC system (periplasm), encoded by livF [ECW_m3713] and livG [ECW_m3714] and livH [ECW_m3716] and livJ [ECW_m3721] and livM [ECW_m3715]. Rhea 29820, 29819; MetaNetX MNXR100821.
- H+ [periplasm] + L-Isoleucine [periplasm] <=> H+ [cytosol] + L-Isoleucine [cytosol]. L-isoleucine reversible transport via proton symport (periplasm), encoded by brnQ [ECW_m0470]. MetaNetX MNXR100822.
- 3-(3-hydroxy-phenyl)propionate [periplasm] + H+ [periplasm] <=> 3-(3-hydroxy-phenyl)propionate [cytosol] + H+ [cytosol]. 3-(3-hydroxyphenyl)propionate transport via proton symport, reversible (periplasm), encoded by mhpT [ECW_m0431]. Rhea 28910, 28907; MetaNetX MNXR100696.
- Myo-Inositol [periplasm] + Sodium [periplasm] => Myo-Inositol [cytosol] + Sodium [cytosol]. Na+/myo-inositol symporter (periplasm), encoded by yidK [ECW_m3979]. MetaNetX MNXR100840.
- H+ [periplasm] + Inosine [periplasm] => H+ [cytosol] + Inosine [cytosol]. Inosine transport in via proton symport (periplasm), encoded by nupG [ECW_m3222]. Rhea 29965, 29964; MetaNetX MNXR100850.
- Hypoxanthine [periplasm] <=> Hypoxanthine [cytosol]. Hypoxanthine transport (periplasm), no gene assigned. MetaNetX MNXR100749.
- ATP [cytosol] + H2O [cytosol] + Isethionic acid [periplasm] => ADP [cytosol] + H+ [cytosol] + Isethionic acid [cytosol] + Phosphate [cytosol]. Isethionate transport via ABC system (periplasm), encoded by (tauA [ECW_m0439] and tauB [ECW_m0440] and tauC [ECW_m0441]) or (ssuA [ECW_m1046] and ssuB [ECW_m1043] and ssuC [ECW_m1044]). MetaNetX MNXR100880.
- ATP [cytosol] + H2O [cytosol] + KDO(2)-lipid IV(A) [cytosol] => ADP [cytosol] + H+ [cytosol] + KDO(2)-lipid IV(A) [periplasm] + Phosphate [cytosol]. KDO(2)-lipid IV A transport via ABC system (periplasm), encoded by msbA [ECW_m1024]. Rhea 35248, 35249; MetaNetX MNXR100899.
- H+ [periplasm] + L-Lactate [periplasm] <=> H+ [cytosol] + L-Lactate [cytosol]. L-lactate reversible transport via proton symport (periplasm), encoded by lldP [ECW_m3882] or entD [ECW_m0637]. Rhea 29418, 29415; MetaNetX MNXR101277.
- L-alanine-D-glutamate [periplasm] + H+ [periplasm] => L-alanine-D-glutamate [cytosol] + H+ [cytosol]. L-alanyl-D-glutamate transport in via proton symport (periplasm), encoded by tppB [ECW_m1802] or dtpB [ECW_m3755] or yjdL [ECW_m4491] or ybgH [ECW_m0763]. Rhea 35123, 35126; MetaNetX MNXR101004.
- L-alanine-L-glutamate [periplasm] + H+ [periplasm] => L-alanine-L-glutamate [cytosol] + H+ [cytosol]. L-alanyl-L-glutamate transport in via proton symport (periplasm), encoded by tppB [ECW_m1802] or dtpB [ECW_m3755] or yjdL [ECW_m4491] or ybgH [ECW_m0763]. Rhea 35131, 35132; MetaNetX MNXR101006.
- ATP [cytosol] + H2O [cytosol] + Maltotetraose [periplasm] => ADP [cytosol] + H+ [cytosol] + Maltotetraose [cytosol] + Phosphate [cytosol]. Maltotetraose transport via ABC system (periplasm) (EC 3.6.3), encoded by malE [ECW_m4397] and malF [ECW_m4396] and malG [ECW_m4395] and malK [ECW_m4399]. MetaNetX MNXR101360.
- ATP [cytosol] + H2O [cytosol] + Maltose [periplasm] => ADP [cytosol] + H+ [cytosol] + Maltose [cytosol] + Phosphate [cytosol]. Maltose transport via ABC system (periplasm) (EC 3.6.3.19), encoded by malE [ECW_m4397] and malF [ECW_m4396] and malG [ECW_m4395] and malK [ECW_m4399]. Rhea 22134, 22135; MetaNetX MNXR101362.
- Maltose [periplasm] + Phosphoenolpyruvate [cytosol] => Maltose 6'-phosphate [cytosol] + Pyruvate [cytosol]. Maltose transport via PEP:Pyr PTS (periplasm), encoded by crr [ECW_m2646] and malX [ECW_m1787] and ptsH [ECW_m2644] and ptsI [ECW_m2645]. MetaNetX MNXR101363.
- ATP [cytosol] + H2O [cytosol] + L-Leucine [periplasm] => ADP [cytosol] + H+ [cytosol] + L-Leucine [cytosol] + Phosphate [cytosol]. L-leucine transport via ABC system (periplasm), encoded by (livF [ECW_m3713] and livG [ECW_m3714] and livH [ECW_m3716] and livJ [ECW_m3721] and livM [ECW_m3715]) or (livF [ECW_m3713] and livG [ECW_m3714] and livH [ECW_m3716] and livK [ECW_m3717] and livM [ECW_m3715]). Rhea 29810, 29808; MetaNetX MNXR101054.
- H+ [periplasm] + L-Leucine [periplasm] <=> H+ [cytosol] + L-Leucine [cytosol]. L-leucine reversible transport via proton symport (periplasm), encoded by brnQ [ECW_m0470]. MetaNetX MNXR101055.
- D-Mannose 6-phosphate [periplasm] + 2 Phosphate [cytosol] => D-Mannose 6-phosphate [cytosol] + 2 Phosphate [periplasm]. Mannose-6-phosphate transport via phosphate antiport (periplasm), encoded by uhpT [ECW_m3964]. MetaNetX MNXR101384.
- 2(alpha-D-Mannosyl)-D-glycerate [periplasm] + Phosphoenolpyruvate [cytosol] => 2(alpha-D-Mannosyl-6-phosphate)-D-glycerate [cytosol] + Pyruvate [cytosol]. 2-O-alpha-mannosyl-D-glycerate transport via PEP:Pyr PTS (periplasm), encoded by mngA [ECW_m0785] and ptsH [ECW_m2644] and ptsI [ECW_m2645]. MetaNetX MNXR101394.
- D-Mannose [periplasm] + Phosphoenolpyruvate [cytosol] => D-Mannose 6-phosphate [cytosol] + Pyruvate [cytosol]. D-mannose transport via PEP:Pyr PTS (periplasm), encoded by manX [ECW_m1987] and manY [ECW_m1988] and manZ [ECW_m1989] and ptsH [ECW_m2644] and ptsI [ECW_m2645]. MetaNetX MNXR101401.
- H+ [periplasm] + Lipoate [periplasm] => H+ [cytosol] + Lipoate [cytosol]. Lipoate transport via proton symport (periplasm), no gene assigned. MetaNetX MNXR101091.
- ATP [cytosol] + H2O [cytosol] + L-Methionine Sulfoxide [periplasm] => ADP [cytosol] + H+ [cytosol] + L-Methionine Sulfoxide [cytosol] + Phosphate [cytosol]. L-methionine S-oxide transport via ABC system (periplasm), no gene assigned. MetaNetX MNXR101482.
- Methanol [periplasm] <=> Methanol [cytosol]. Methanol reversible transport via diffusion (periplasm), spontaneous (no gene). Rhea 34873, 34872; MetaNetX MNXR101464.
- ATP [cytosol] + H2O [cytosol] + D-Methionine [periplasm] => ADP [cytosol] + H+ [cytosol] + D-Methionine [cytosol] + Phosphate [cytosol]. D-methionine transport via ABC system (periplasm), encoded by metI [ECW_m0195] and metN [ECW_m0196] and metQ [ECW_m0194]. Rhea 29770, 29767; MetaNetX MNXR101472.
- ATP [cytosol] + H2O [cytosol] + L-methionine-R-sulfoxide [periplasm] => ADP [cytosol] + H+ [cytosol] + L-methionine-R-sulfoxide [cytosol] + Phosphate [cytosol]. L-methionine R-oxide transport via ABC system (periplasm), no gene assigned. MetaNetX MNXR138592.
- ATP [cytosol] + H2O [cytosol] + L-Methionine [periplasm] => ADP [cytosol] + H+ [cytosol] + L-Methionine [cytosol] + Phosphate [cytosol]. L-methionine transport via ABC system (periplasm), encoded by metI [ECW_m0195] and metN [ECW_m0196] and metQ [ECW_m0194]. Rhea 29780, 29779; MetaNetX MNXR101489.
- ATP [cytosol] + H2O [cytosol] + Methanesulfonate [periplasm] => ADP [cytosol] + H+ [cytosol] + Methanesulfonate [cytosol] + Phosphate [cytosol]. Methanesulfonate transport via ABC system (periplasm), encoded by ssuA [ECW_m1046] and ssuB [ECW_m1043] and ssuC [ECW_m1044]. MetaNetX MNXR101741.
- Nicotinate [periplasm] => Nicotinate [cytosol]. Nicotinic acid uptake (periplasm), no gene assigned. MetaNetX MNXR101808.
- D-Mannitol [periplasm] + Phosphoenolpyruvate [cytosol] => D-Mannitol 1-phosphate [cytosol] + Pyruvate [cytosol]. Mannitol transport via PEP:Pyr PTS (periplasm), encoded by mtlA [ECW_m3875] and ptsH [ECW_m2644] and ptsI [ECW_m2645]. MetaNetX MNXR101677.
- H+ [periplasm] + Manganese [periplasm] => H+ [cytosol] + Manganese [cytosol]. Manganese (Mn+2) transport in via proton symport (periplasm), encoded by mntH [ECW_m2624]. Rhea 29007, 29010; MetaNetX MNXR101681.
- NMN [periplasm] => NMN [cytosol]. NMN permease (periplasm), encoded by pnuC [ECW_m0806]. Rhea 28485, 28483; MetaNetX MNXR101972.
- H2O [cytosol] + NMN [periplasm] => H+ [cytosol] + Nicotinamide [cytosol] + Alpha-D-Ribose 5-phosphate [cytosol]. NMN transport via NMN glycohydrolase (periplasm) (EC 3.2.2.14), no gene assigned. MetaNetX MNXR101974.
- ATP [cytosol] + H2O [cytosol] + Phosphatidylethanolamine (dihexadecanoyl, n-C16:0) [cytosol] => ADP [cytosol] + H+ [cytosol] + Phosphatidylethanolamine (dihexadecanoyl, n-C16:0) [periplasm] + Phosphate [cytosol]. Phosphatidylethanolamine transport via ABC system (n-C16:0, periplasm), encoded by msbA [ECW_m1024]. MetaNetX MNXR102444.
- ATP [cytosol] + H2O [cytosol] + Phosphatidylethanolamine (dihexadec-9enoyl, n-C16:1) [cytosol] => ADP [cytosol] + H+ [cytosol] + Phosphatidylethanolamine (dihexadec-9enoyl, n-C16:1) [periplasm] + Phosphate [cytosol]. Phosphatidylethanolamine transport via ABC system (n-C16:1, periplasm), encoded by msbA [ECW_m1024]. MetaNetX MNXR102445.
- ATP [cytosol] + H2O [cytosol] + Phosphatidylethanolamine (dioctadecanoyl, n-C18:0) [cytosol] => ADP [cytosol] + H+ [cytosol] + Phosphatidylethanolamine (dioctadecanoyl, n-C18:0) [periplasm] + Phosphate [cytosol]. Phosphatidylethanolamine transport via ABC system (n-C18:0, periplasm), encoded by msbA [ECW_m1024]. MetaNetX MNXR102450.
- ATP [cytosol] + H2O [cytosol] + Phosphatidylethanolamine (dioctadec-11-enoyl, n-C18:1) [cytosol] => ADP [cytosol] + H+ [cytosol] + Phosphatidylethanolamine (dioctadec-11-enoyl, n-C18:1) [periplasm] + Phosphate [cytosol]. Phosphatidylethanolamine transport via ABC system (n-C18:1, periplasm), encoded by msbA [ECW_m1024]. MetaNetX MNXR102459.
- 2 H+ [periplasm] + Orotate [periplasm] => 2 H+ [cytosol] + Orotate [cytosol]. Orotate transport via proton symport (2 H) (periplasm), encoded by dctA [ECW_m3791]. Rhea 29349, 29348; MetaNetX MNXR102229.
- ATP [cytosol] + H2O [cytosol] + Phosphatidylglycerol (didodecanoyl, n-C12:0) [cytosol] => ADP [cytosol] + H+ [cytosol] + Phosphatidylglycerol (didodecanoyl, n-C12:0) [periplasm] + Phosphate [cytosol]. Phosphatidylglycerol transport via ABC system (n-C12:0, periplasm), encoded by msbA [ECW_m1024]. MetaNetX MNXR102516.
- ATP [cytosol] + H2O [cytosol] + 1,2-didodecanoyl-sn-glycerol 3-phosphate [cytosol] => ADP [cytosol] + H+ [cytosol] + 1,2-didodecanoyl-sn-glycerol 3-phosphate [periplasm] + Phosphate [cytosol]. Phosphatidate transport via ABC system (n-C12:0, periplasm), encoded by msbA [ECW_m1024]. MetaNetX MNXR102304.
- ATP [cytosol] + H2O [cytosol] + Phosphatidylglycerol (ditetradecanoyl, n-C14:0) [cytosol] => ADP [cytosol] + H+ [cytosol] + Phosphatidylglycerol (ditetradecanoyl, n-C14:0) [periplasm] + Phosphate [cytosol]. Phosphatidylglycerol transport via ABC system (n-C14:0, periplasm), encoded by msbA [ECW_m1024]. MetaNetX MNXR102517.
- ATP [cytosol] + H2O [cytosol] + Phosphatidylglycerol (ditetradec-7-enoyl, n-C14:1) [cytosol] => ADP [cytosol] + H+ [cytosol] + Phosphatidylglycerol (ditetradec-7-enoyl, n-C14:1) [periplasm] + Phosphate [cytosol]. Phosphatidylglycerol transport via ABC system (n-C14:1, periplasm), encoded by msbA [ECW_m1024]. MetaNetX MNXR102518.
- ATP [cytosol] + H2O [cytosol] + 1,2-ditetradecanoyl-sn-glycerol 3-phosphate [cytosol] => ADP [cytosol] + H+ [cytosol] + 1,2-ditetradecanoyl-sn-glycerol 3-phosphate [periplasm] + Phosphate [cytosol]. Phosphatidate transport via ABC system (n-C14:0, periplasm), encoded by msbA [ECW_m1024]. MetaNetX MNXR102305.
- ATP [cytosol] + H2O [cytosol] + 1,2-ditetradec-7-enoyl-sn-glycerol 3-phosphate [cytosol] => ADP [cytosol] + H+ [cytosol] + 1,2-ditetradec-7-enoyl-sn-glycerol 3-phosphate [periplasm] + Phosphate [cytosol]. Phosphatidate transport via ABC system (n-C14:1, periplasm), encoded by msbA [ECW_m1024]. MetaNetX MNXR102306.
- ATP [cytosol] + H2O [cytosol] + 1,2-dihexadecanoyl-sn-glycerol 3-phosphate [cytosol] => ADP [cytosol] + H+ [cytosol] + 1,2-dihexadecanoyl-sn-glycerol 3-phosphate [periplasm] + Phosphate [cytosol]. Phosphatidate transport via ABC system (n-C16:0, periplasm), encoded by msbA [ECW_m1024]. MetaNetX MNXR102307.
- ATP [cytosol] + H2O [cytosol] + Phosphatidylglycerol (dihexadecanoyl, n-C16:0) [cytosol] => ADP [cytosol] + H+ [cytosol] + Phosphatidylglycerol (dihexadecanoyl, n-C16:0) [periplasm] + Phosphate [cytosol]. Phosphatidylglycerol transport via ABC system (n-C16:0, periplasm), encoded by msbA [ECW_m1024]. MetaNetX MNXR102519.
- ATP [cytosol] + H2O [cytosol] + Phosphatidylglycerol (dihexadec-9-enoyl, n-C16:1) [cytosol] => ADP [cytosol] + H+ [cytosol] + Phosphatidylglycerol (dihexadec-9-enoyl, n-C16:1) [periplasm] + Phosphate [cytosol]. Phosphatidylglycerol transport via ABC system (n-C16:1, periplasm), encoded by msbA [ECW_m1024]. MetaNetX MNXR102520.
- ATP [cytosol] + H2O [cytosol] + Phosphatidylglycerol (dioctadecanoyl, n-C18:0) [cytosol] => ADP [cytosol] + H+ [cytosol] + Phosphatidylglycerol (dioctadecanoyl, n-C18:0) [periplasm] + Phosphate [cytosol]. Phosphatidylglycerol transport via ABC system (n-C18:0, periplasm), encoded by msbA [ECW_m1024]. MetaNetX MNXR102521.
- ATP [cytosol] + H2O [cytosol] + 1,2-dihexadec-9-enoyl-sn-glycerol 3-phosphate [cytosol] => ADP [cytosol] + H+ [cytosol] + 1,2-dihexadec-9-enoyl-sn-glycerol 3-phosphate [periplasm] + Phosphate [cytosol]. Phosphatidate transport via ABC system (n-C16:1, periplasm), encoded by msbA [ECW_m1024]. MetaNetX MNXR102308.
- ATP [cytosol] + H2O [cytosol] + 1,2-dioctadecanoyl-sn-glycerol 3-phosphate [cytosol] => ADP [cytosol] + H+ [cytosol] + 1,2-dioctadecanoyl-sn-glycerol 3-phosphate [periplasm] + Phosphate [cytosol]. Phosphatidate transport via ABC system (n-C18:0, periplasm), encoded by msbA [ECW_m1024]. MetaNetX MNXR102309.
- ATP [cytosol] + H2O [cytosol] + 1,2-dioctadec-11-enoyl-sn-glycerol 3-phosphate [cytosol] => ADP [cytosol] + H+ [cytosol] + 1,2-dioctadec-11-enoyl-sn-glycerol 3-phosphate [periplasm] + Phosphate [cytosol]. Phosphatidate transport via ABC system (n-C18:1, periplasm), encoded by msbA [ECW_m1024]. MetaNetX MNXR102310.
- H+ [periplasm] + Phenylacetaldehyde [periplasm] <=> H+ [cytosol] + Phenylacetaldehyde [cytosol]. Phenylacetaldehyde reversible transport via proton symport (periplasm), no gene assigned. MetaNetX MNXR102313.
- ATP [cytosol] + H2O [cytosol] + Phosphatidylglycerol (dioctadec-11-enoyl, n-C18:1) [cytosol] => ADP [cytosol] + H+ [cytosol] + Phosphatidylglycerol (dioctadec-11-enoyl, n-C18:1) [periplasm] + Phosphate [cytosol]. Phosphatidylglycerol transport via ABC system (n-C18:1, periplasm), encoded by msbA [ECW_m1024]. MetaNetX MNXR102524.
- ATP [cytosol] + H2O [cytosol] + Phosphatidylglycerophosphate (didodecanoyl, n-C12:0) [cytosol] => ADP [cytosol] + H+ [cytosol] + Phosphatidylglycerophosphate (didodecanoyl, n-C12:0) [periplasm] + Phosphate [cytosol]. Phosphatidylglycerophosphate transport via ABC system (n-C12:0, periplasm), encoded by msbA [ECW_m1024]. MetaNetX MNXR102550.
- ATP [cytosol] + H2O [cytosol] + Phosphatidylglycerophosphate (ditetradecanoyl, n-C14:0) [cytosol] => ADP [cytosol] + H+ [cytosol] + Phosphatidylglycerophosphate (ditetradecanoyl, n-C14:0) [periplasm] + Phosphate [cytosol]. Phosphatidylglycerophosphate transport via ABC system (n-C14:0, periplasm), encoded by msbA [ECW_m1024]. MetaNetX MNXR102551.
- ATP [cytosol] + H2O [cytosol] + Phosphatidylglycerophosphate (ditetradec-7-enoyl, n-C14:1) [cytosol] => ADP [cytosol] + H+ [cytosol] + Phosphatidylglycerophosphate (ditetradec-7-enoyl, n-C14:1) [periplasm] + Phosphate [cytosol]. Phosphatidylglycerophosphate transport via ABC system (n-C14:1, periplasm), encoded by msbA [ECW_m1024]. MetaNetX MNXR102552.
- ATP [cytosol] + H2O [cytosol] + Phosphatidylglycerophosphate (dihexadecanoyl, n-C16:0) [cytosol] => ADP [cytosol] + H+ [cytosol] + Phosphatidylglycerophosphate (dihexadecanoyl, n-C16:0) [periplasm] + Phosphate [cytosol]. Phosphatidylglycerophosphate transport via ABC system (n-C16:0, periplasm), encoded by msbA [ECW_m1024]. MetaNetX MNXR102553.

Subsystem: Transport, Inner Membrane